Regulated entity: NHLRC1
Type: protein
Organism: Homo sapiens
Identifier: Q6VVB1
Protein name: E3 ubiquitin-protein ligase NHLRC1

Curated causal relations that act on it:
- EPM2A (Laforin) up-regulates the activity of NHLRC1 by binding.
  Evidence (PMID 18029386; Rattus norvegicus, FTO-2B cell): Here, we provide evidence indicating that the formation of the laforin–malin complex is positively regulated by AMPK. We show that laforin, but not malin, can interact physically with the catalytic subunit of AMPK and that purified AMPK phosphorylates GST::laforin in vitro.
- Ub:E2 (complex: E2 conjugating enzyme, Ubiquitin) up-regulates the activity of NHLRC1 by ubiquitination.
  Evidence (PMID 34199813; Homo sapiens): The ubiquitination process is mediated sequentially by three classes of enzymes consisting of a Ub-activating enzyme E1, a Ub-conjugating enzyme E2, and a Ub ligase E3. Ub is first activated by E1 in an adenosine 5′-triphosphate (ATP)-dependent manner t